RHEA:11060: isoleucine--tRNA ligase (part 2 of 2)

- Marinobacter nauticus (strain ATCC 700491 / DSM 11845 / VT8) (Marinobacter aquaeolei): ileS, Isoleucine--tRNA ligase (A1TYY9; by sequence model)
- Marinomonas sp. (strain MWYL1): ileS, Isoleucine--tRNA ligase (A6W346; by sequence model)
- Mesomycoplasma hyopneumoniae (strain 232) (Mycoplasma hyopneumoniae): ileS, Isoleucine--tRNA ligase (Q602B7; by sequence model)
- Mesomycoplasma hyopneumoniae (strain 7448) (Mycoplasma hyopneumoniae): ileS, Isoleucine--tRNA ligase (Q4A8Y0; by sequence model)
- Mesomycoplasma hyopneumoniae (strain J / ATCC 25934 / NCTC 10110) (Mycoplasma hyopneumoniae): ileS, Isoleucine--tRNA ligase (Q4AAS1; by sequence model)
- Mesoplasma florum (strain ATCC 33453 / NBRC 100688 / NCTC 11704 / L1) (Acholeplasma florum): ileS, Isoleucine--tRNA ligase (Q6F175; by sequence model)
- Mesorhizobium japonicum (strain LMG 29417 / CECT 9101 / MAFF 303099) (Mesorhizobium loti (strain MAFF 303099)): ileS, Isoleucine--tRNA ligase (Q983N4; by sequence model)
- Methanocaldococcus jannaschii (strain ATCC 43067 / DSM 2661 / JAL-1 / JCM 10045 / NBRC 100440) (Methanococcus jannaschii): ileS, Isoleucine--tRNA ligase (Q58357; by sequence model)
- Methanocella arvoryzae (strain DSM 22066 / NBRC 105507 / MRE50): ileS, Isoleucine--tRNA ligase (Q0W720; by sequence model)
- Methanococcoides burtonii (strain DSM 6242 / NBRC 107633 / OCM 468 / ACE-M): ileS, Isoleucine--tRNA ligase (Q12ZD1; by sequence model)
- Methanococcus aeolicus (strain ATCC BAA-1280 / DSM 17508 / OCM 812 / Nankai-3): ileS, Isoleucine--tRNA ligase (A6UVK2; by sequence model)
- Methanococcus maripaludis (strain DSM 14266 / JCM 13030 / NBRC 101832 / S2 / LL): ileS, Isoleucine--tRNA ligase (Q6LX78; by sequence model)
- Methanocorpusculum labreanum (strain ATCC 43576 / DSM 4855 / Z): ileS, Isoleucine--tRNA ligase (A2SPV6; by sequence model)
- Methanoculleus marisnigri (strain ATCC 35101 / DSM 1498 / JR1): ileS, Isoleucine--tRNA ligase (A3CSI6; by sequence model)
- Methanopyrus kandleri (strain AV19 / DSM 6324 / JCM 9639 / NBRC 100938): ileS, Isoleucine--tRNA ligase (Q8TWY2; by sequence model)
- Methanoregula boonei (strain DSM 21154 / JCM 14090 / 6A8): ileS, Isoleucine--tRNA ligase (A7IAM2; by sequence model)
- Methanosarcina acetivorans (strain ATCC 35395 / DSM 2834 / JCM 12185 / C2A): ileS, Isoleucine--tRNA ligase (Q8TN62; by sequence model)
- Methanosarcina barkeri (strain Fusaro / DSM 804): ileS, Isoleucine--tRNA ligase (Q465G4; by sequence model)
- Methanosarcina mazei (strain ATCC BAA-159 / DSM 3647 / Goe1 / Go1 / JCM 11833 / OCM 88) (Methanosarcina frisia): ileS, Isoleucine--tRNA ligase (Q8PSV9; by sequence model)
- Methanospirillum hungatei JF-1 (strain ATCC 27890 / DSM 864 / NBRC 100397 / JF-1): ileS, Isoleucine--tRNA ligase (Q2FPJ4; by sequence model)
- Methanothermobacter marburgensis (strain ATCC BAA-927 / DSM 2133 / JCM 14651 / NBRC 100331 / OCM 82 / Marburg) (Methanobacterium thermoautotrophicum): ileS, Isoleucine--tRNA ligase (P26499; by sequence model)
- Methanothermobacter thermautotrophicus (strain ATCC 29096 / DSM 1053 / JCM 10044 / NBRC 100330 / Delta H) (Methanobacterium thermoautotrophicum): ileS, Isoleucine--tRNA ligase (O27428; by sequence model)
- Methanothrix thermoacetophila (strain DSM 6194 / JCM 14653 / NBRC 101360 / PT) (Methanosaeta thermophila): ileS, Isoleucine--tRNA ligase (A0B7P3; by sequence model)
- Methylacidiphilum infernorum (isolate V4) (Methylokorus infernorum (strain V4)): ileS, Isoleucine--tRNA ligase (B3DYQ6; by sequence model)
- Methylococcus capsulatus (strain ATCC 33009 / NCIMB 11132 / Bath): ileS, Isoleucine--tRNA ligase (Q605M7; by sequence model)
- Microcystis aeruginosa (strain NIES-843 / IAM M-2473): ileS, Isoleucine--tRNA ligase (B0JSP4; by sequence model)
- Moorella thermoacetica (strain ATCC 39073 / JCM 9320): ileS, Isoleucine--tRNA ligase (Q2RK59; by sequence model)
- Mycobacterium bovis (strain ATCC BAA-935 / AF2122/97): ileS, Isoleucine--tRNA ligase (Q7VEZ0; by sequence model)
- Mycobacterium leprae (strain TN): ileS, Isoleucine--tRNA ligase (Q9X7E5; by sequence model)
- Mycobacterium tuberculosis (strain CDC 1551 / Oshkosh): ileS, Isoleucine--tRNA ligase (P9WFV2)
- Mycolicibacterium paratuberculosis (strain ATCC BAA-968 / K-10) (Mycobacterium paratuberculosis): ileS, Isoleucine--tRNA ligase (Q740U6; by sequence model)
- Mycoplasma mobile (strain ATCC 43663 / 163K / NCTC 11711) (Mesomycoplasma mobile): ileS, Isoleucine--tRNA ligase (Q6KHN7; by sequence model)
- Mycoplasma mycoides subsp. mycoides SC (strain CCUG 32753 / NCTC 10114 / PG1): ileS, Isoleucine--tRNA ligase (Q6MT28; by sequence model)
- Mycoplasmoides gallisepticum (strain R(low / passage 15 / clone 2)) (Mycoplasma gallisepticum): ileS, Isoleucine--tRNA ligase (Q7NBG0; by sequence model)
- Mycoplasmoides genitalium (strain ATCC 33530 / DSM 19775 / NCTC 10195 / G37) (Mycoplasma genitalium): ileS, Isoleucine--tRNA ligase (P47587; by sequence model)
- Mycoplasmoides pneumoniae (strain ATCC 29342 / M129 / Subtype 1) (Mycoplasma pneumoniae): ileS, Isoleucine--tRNA ligase (P75258; by sequence model)
- Mycoplasmopsis agalactiae (strain NCTC 10123 / CIP 59.7 / PG2) (Mycoplasma agalactiae): ileS, Isoleucine--tRNA ligase (A5IY09; by sequence model)
- Mycoplasmopsis pulmonis (strain UAB CTIP) (Mycoplasma pulmonis): ileS, Isoleucine--tRNA ligase (Q98PQ2; by sequence model)
- Mycoplasmopsis synoviae (strain 53) (Mycoplasma synoviae): ileS, Isoleucine--tRNA ligase (Q4A5K5; by sequence model)
- Natranaerobius thermophilus (strain ATCC BAA-1301 / DSM 18059 / JW/NM-WN-LF): ileS, Isoleucine--tRNA ligase (B2A2I8; by sequence model)
- Natronomonas pharaonis (strain ATCC 35678 / DSM 2160 / CIP 103997 / JCM 8858 / NBRC 14720 / NCIMB 2260 / Gabara) (Halobacterium pharaonis): ileS, Isoleucine--tRNA ligase (Q3ITY7; by sequence model)
- Nautilia profundicola (strain ATCC BAA-1463 / DSM 18972 / AmH): ileS, Isoleucine--tRNA ligase (B9L8Z9; by sequence model)
- Neisseria gonorrhoeae (strain ATCC 700825 / FA 1090): ileS, Isoleucine--tRNA ligase (Q5FAF5; by sequence model)
- Neisseria gonorrhoeae (strain NCCP11945): ileS, Isoleucine--tRNA ligase (B4RPY6; by sequence model)
- Neisseria meningitidis serogroup A / serotype 4A (strain DSM 15465 / Z2491): ileS, Isoleucine--tRNA ligase (Q9JVY4; by sequence model)
- Neisseria meningitidis serogroup B (strain ATCC BAA-335 / MC58): ileS, Isoleucine--tRNA ligase (Q9JXY7; by sequence model)
- Neisseria meningitidis serogroup C (strain 053442): ileS, Isoleucine--tRNA ligase (A9M1J7; by sequence model)
- Neisseria meningitidis serogroup C / serotype 2a (strain ATCC 700532 / DSM 15464 / FAM18): ileS, Isoleucine--tRNA ligase (A1KS62; by sequence model)
- Nitratidesulfovibrio vulgaris (strain ATCC 29579 / DSM 644 / CCUG 34227 / NCIMB 8303 / VKM B-1760 / Hildenborough) (Desulfovibrio vulgaris): ileS, Isoleucine--tRNA ligase (Q72AR5; by sequence model)
- Nitratidesulfovibrio vulgaris (strain DP4) (Desulfovibrio vulgaris): ileS, Isoleucine--tRNA ligase (A1VCU3; by sequence model)
- Nitratidesulfovibrio vulgaris (strain DSM 19637 / Miyazaki F) (Desulfovibrio vulgaris): ileS, Isoleucine--tRNA ligase (B8DPD6; by sequence model)
- Nitratiruptor sp. (strain SB155-2): ileS, Isoleucine--tRNA ligase (A6Q4I1; by sequence model)
- Nitrobacter winogradskyi (strain ATCC 25391 / DSM 10237 / CIP 104748 / NCIMB 11846 / Nb-255): ileS, Isoleucine--tRNA ligase (Q3SPJ6; by sequence model)
- Nitrosococcus oceani (strain ATCC 19707 / BCRC 17464 / JCM 30415 / NCIMB 11848 / C-107): ileS, Isoleucine--tRNA ligase (Q3J8W1; by sequence model)
- Nitrosomonas europaea (strain ATCC 19718 / CIP 103999 / KCTC 2705 / NBRC 14298): ileS, Isoleucine--tRNA ligase (Q820M6; by sequence model)
- Nocardia farcinica (strain IFM 10152): ileS, Isoleucine--tRNA ligase (Q5YYW9; by sequence model)
- Nostoc punctiforme (strain ATCC 29133 / PCC 73102): ileS, Isoleucine--tRNA ligase (B2IZP5; by sequence model)
- Nostoc sp. (strain PCC 7120 / SAG 25.82 / UTEX 2576): ileS, Isoleucine--tRNA ligase (Q8YXY3; by sequence model)
- Oceanobacillus iheyensis (strain DSM 14371 / CIP 107618 / JCM 11309 / KCTC 3954 / HTE831): ileS1, Isoleucine--tRNA ligase 1 (Q8ER41; by sequence model); ileS2, Isoleucine--tRNA ligase 2 (Q8ET99; by sequence model)
- Oleidesulfovibrio alaskensis (strain ATCC BAA-1058 / DSM 17464 / G20) (Desulfovibrio alaskensis): ileS, Isoleucine--tRNA ligase (Q30ZF7; by sequence model)
- Onion yellows phytoplasma (strain OY-M): ileS, Isoleucine--tRNA ligase (Q6YR34; by sequence model)
- Paraburkholderia phymatum (strain DSM 17167 / CIP 108236 / LMG 21445 / STM815) (Burkholderia phymatum): ileS, Isoleucine--tRNA ligase (B2JDY9; by sequence model)
- Paraburkholderia phytofirmans (strain DSM 17436 / LMG 22146 / PsJN) (Burkholderia phytofirmans): ileS, Isoleucine--tRNA ligase (B2T6I7; by sequence model)
- Paraburkholderia xenovorans (strain LB400): ileS, Isoleucine--tRNA ligase (Q13UW2; by sequence model)
- Parasynechococcus marenigrum (strain WH8102): ileS, Isoleucine--tRNA ligase (Q7U9G9; by sequence model)
- Pasteurella multocida (strain Pm70): ileS, Isoleucine--tRNA ligase (Q9CKF7; by sequence model)
- Pectobacterium atrosepticum (strain SCRI 1043 / ATCC BAA-672) (Erwinia carotovora subsp. atroseptica): ileS, Isoleucine--tRNA ligase (Q6D0C3; by sequence model)
- Pectobacterium carotovorum subsp. carotovorum (strain PC1): ileS, Isoleucine--tRNA ligase (C6DF04; by sequence model)
- Pediococcus pentosaceus (strain ATCC 25745 / CCUG 21536 / LMG 10740 / 183-1w): ileS, Isoleucine--tRNA ligase (Q03EY9; by sequence model)
- Pelagibacter ubique (strain HTCC1062): ileS, Isoleucine--tRNA ligase (Q4FPA9; by sequence model)
- Persephonella marina (strain DSM 14350 / EX-H1): ileS, Isoleucine--tRNA ligase (C0QP76; by sequence model)
- Petrotoga mobilis (strain DSM 10674 / SJ95): ileS, Isoleucine--tRNA ligase (A9BI29; by sequence model)
- Photobacterium profundum (strain SS9): ileS, Isoleucine--tRNA ligase (Q6LUL1; by sequence model)
- Photorhabdus laumondii subsp. laumondii (strain DSM 15139 / CIP 105565 / TT01) (Photorhabdus luminescens subsp. laumondii): ileS, Isoleucine--tRNA ligase (Q7N8X2; by sequence model)
- Picrophilus torridus (strain ATCC 700027 / DSM 9790 / JCM 10055 / NBRC 100828 / KAW 2/3): ileS, Isoleucine--tRNA ligase (Q6L206; by sequence model)
- Porphyromonas gingivalis (strain ATCC BAA-308 / W83): ileS, Isoleucine--tRNA ligase (Q7MUD3; by sequence model)
- Prochlorococcus marinus (strain AS9601): ileS, Isoleucine--tRNA ligase (A2BP36; by sequence model)
- Prochlorococcus marinus (strain MIT 9211): ileS, Isoleucine--tRNA ligase (A9BDK6; by sequence model)
- Prochlorococcus marinus (strain MIT 9215): ileS, Isoleucine--tRNA ligase (A8G2P6; by sequence model)
- Prochlorococcus marinus (strain MIT 9301): ileS, Isoleucine--tRNA ligase (A3PAV8; by sequence model)
- Prochlorococcus marinus (strain MIT 9312): ileS, Isoleucine--tRNA ligase (Q31CU4; by sequence model)
- Prochlorococcus marinus (strain MIT 9313): ileS, Isoleucine--tRNA ligase (Q7TUN3; by sequence model)
- Prochlorococcus marinus (strain MIT 9515): ileS, Isoleucine--tRNA ligase (A2BUL8; by sequence model)
- Prochlorococcus marinus (strain NATL1A): ileS, Isoleucine--tRNA ligase (A2C071; by sequence model)
- Prochlorococcus marinus (strain NATL2A): ileS, Isoleucine--tRNA ligase (Q46HD5; by sequence model)
- Prochlorococcus marinus (strain SARG / CCMP1375 / SS120): ileS, Isoleucine--tRNA ligase (Q7VDV0; by sequence model)
- Prochlorococcus marinus subsp. pastoris (strain CCMP1986 / NIES-2087 / MED4): ileS, Isoleucine--tRNA ligase (Q7V352; by sequence model)
- Proteus mirabilis (strain HI4320): ileS, Isoleucine--tRNA ligase (B4F2T5; by sequence model)
- Protochlamydia amoebophila (strain UWE25): ileS, Isoleucine--tRNA ligase (Q6MDY1; by sequence model)
- Pseudoalteromonas atlantica (strain T6c / ATCC BAA-1087): ileS, Isoleucine--tRNA ligase (Q15R04; by sequence model)
- Pseudoalteromonas translucida (strain TAC 125): ileS, Isoleucine--tRNA ligase (Q3IEA2; by sequence model)
- Pseudomonas aeruginosa (strain ATCC 15692 / DSM 22644 / CIP 104116 / JCM 14847 / LMG 12228 / 1C / PRS 101 / PAO1): ileS, Isoleucine--tRNA ligase (Q9HVM4; by sequence model)
- Pseudomonas aeruginosa (strain LESB58): ileS, Isoleucine--tRNA ligase (B7V0A3; by sequence model)
- Pseudomonas aeruginosa (strain UCBPP-PA14): ileS, Isoleucine--tRNA ligase (Q02GB7; by sequence model)
- Pseudomonas entomophila (strain DSM 28517 / CCUG 61470 / CECT 7985 / L48): ileS, Isoleucine--tRNA ligase (Q1I4S5; by sequence model)
- Pseudomonas fluorescens: ileS1, Isoleucine--tRNA ligase 1 (P18330); ileS2, Isoleucine--tRNA ligase 2 (Q8L1B1)
- Pseudomonas fluorescens (strain ATCC BAA-477 / NRRL B-23932 / Pf-5): ileS, Isoleucine--tRNA ligase (Q4K5U4; by sequence model)
- Pseudomonas fluorescens (strain Pf0-1): ileS, Isoleucine--tRNA ligase (Q3K6L5; by sequence model)
- Pseudomonas fluorescens (strain SBW25): ileS, Isoleucine--tRNA ligase (C3KDX4; by sequence model)
- Pseudomonas paraeruginosa (strain DSM 24068 / PA7) (Pseudomonas aeruginosa (strain PA7)): ileS, Isoleucine--tRNA ligase (A6VBU7; by sequence model)
- Pseudomonas putida (strain ATCC 47054 / DSM 6125 / CFBP 8728 / NCIMB 11950 / KT2440): ileS, Isoleucine--tRNA ligase (Q88Q92; by sequence model)
- Pseudomonas putida (strain ATCC 700007 / DSM 6899 / JCM 31910 / BCRC 17059 / LMG 24140 / F1): ileS, Isoleucine--tRNA ligase (A5VY52; by sequence model)
- Pseudomonas putida (strain GB-1): ileS, Isoleucine--tRNA ligase (B0KM84; by sequence model)
- Pseudomonas putida (strain W619): ileS, Isoleucine--tRNA ligase (B1JF83; by sequence model)
- Pseudomonas savastanoi pv. phaseolicola (strain 1448A / Race 6) (Pseudomonas syringae pv. phaseolicola (strain 1448A / Race 6)): ileS, Isoleucine--tRNA ligase (Q48NK6; by sequence model)
- Pseudomonas syringae pv. syringae (strain B728a): ileS, Isoleucine--tRNA ligase (Q4ZYJ4; by sequence model)
- Pseudomonas syringae pv. tomato (strain ATCC BAA-871 / DC3000): ileS, Isoleucine--tRNA ligase (Q889E4; by sequence model)
- Pseudothermotoga lettingae (strain ATCC BAA-301 / DSM 14385 / NBRC 107922 / TMO) (Thermotoga lettingae): ileS, Isoleucine--tRNA ligase (A8F465; by sequence model)
- Psychrobacter arcticus (strain DSM 17307 / VKM B-2377 / 273-4): ileS, Isoleucine--tRNA ligase (Q4FUS5; by sequence model)
- Psychromonas ingrahamii (strain DSM 17664 / CCUG 51855 / 37): ileS, Isoleucine--tRNA ligase (A1SZP3; by sequence model)
- Pyrobaculum aerophilum (strain ATCC 51768 / DSM 7523 / JCM 9630 / CIP 104966 / NBRC 100827 / IM2): ileS, Isoleucine--tRNA ligase (Q8ZWU4; by sequence model)
- Pyrococcus abyssi (strain GE5 / Orsay): ileS, Isoleucine--tRNA ligase (Q9V072; by sequence model)
- Pyrococcus furiosus (strain ATCC 43587 / DSM 3638 / JCM 8422 / Vc1): ileS, Isoleucine--tRNA ligase (P46214; by sequence model)
- Pyrococcus horikoshii (strain ATCC 700860 / DSM 12428 / JCM 9974 / NBRC 100139 / OT-3): ileS, Isoleucine--tRNA ligase (O58792; by sequence model)
- Ralstonia pickettii (strain 12J): ileS, Isoleucine--tRNA ligase (B2UAQ4; by sequence model)
- Rhodopirellula baltica (strain DSM 10527 / NCIMB 13988 / SH1): ileS, Isoleucine--tRNA ligase (Q7UNZ2; by sequence model)
- Rhodopseudomonas palustris (strain ATCC BAA-98 / CGA009): ileS, Isoleucine--tRNA ligase (Q6N1M8; by sequence model)
- Rickettsia africae (strain ESF-5): ileS, Isoleucine--tRNA ligase (C3PP60; by sequence model)
- Rickettsia akari (strain Hartford): ileS, Isoleucine--tRNA ligase (A8GPA1; by sequence model)
- Rickettsia bellii (strain OSU 85-389): ileS, Isoleucine--tRNA ligase (A8GW18; by sequence model)
- Rickettsia bellii (strain RML369-C): ileS, Isoleucine--tRNA ligase (Q1RIY1; by sequence model)
- Rickettsia canadensis (strain McKiel): ileS, Isoleucine--tRNA ligase (A8EY49; by sequence model)
- Rickettsia conorii (strain ATCC VR-613 / Malish 7): ileS, Isoleucine--tRNA ligase (Q92H19; by sequence model)
- Rickettsia felis (strain ATCC VR-1525 / URRWXCal2) (Rickettsia azadi): ileS, Isoleucine--tRNA ligase (Q4UMD8; by sequence model)
- Rickettsia peacockii (strain Rustic): ileS, Isoleucine--tRNA ligase (C4K2T0; by sequence model)
- Rickettsia prowazekii (strain Madrid E): ileS, Isoleucine--tRNA ligase (Q9ZCU4; by sequence model)
- Rickettsia typhi (strain ATCC VR-144 / Wilmington): ileS, Isoleucine--tRNA ligase (Q68WC2; by sequence model)
- Rippkaea orientalis (strain PCC 8801 / RF-1) (Cyanothece sp. (strain PCC 8801)): ileS, Isoleucine--tRNA ligase (B7K5H5; by sequence model)
- Ruegeria pomeroyi (strain ATCC 700808 / DSM 15171 / DSS-3) (Silicibacter pomeroyi): ileS, Isoleucine--tRNA ligase (Q5LNR7; by sequence model)
- Ruthia magnifica subsp. Calyptogena magnifica: ileS, Isoleucine--tRNA ligase (A1AW09; by sequence model)
- Saccharolobus islandicus (strain M.14.25 / Kamchatka #1) (Sulfolobus islandicus): ileS, Isoleucine--tRNA ligase (C3MVH6; by sequence model)
- Saccharolobus islandicus (strain M.16.27) (Sulfolobus islandicus): ileS, Isoleucine--tRNA ligase (C3N5S5; by sequence model)
- Saccharolobus solfataricus (strain ATCC 35092 / DSM 1617 / JCM 11322 / P2) (Sulfolobus solfataricus): ileS, Isoleucine--tRNA ligase (Q9UXB1)
- Saccharomyces cerevisiae (strain ATCC 204508 / S288c) (Baker's yeast): ILS1, Isoleucine--tRNA ligase, cytoplasmic (P09436); ISM1, Isoleucine--tRNA ligase, mitochondrial (P48526)
- Saccharophagus degradans (strain 2-40 / ATCC 43961 / DSM 17024): ileS, Isoleucine--tRNA ligase (Q21HK3; by sequence model)
- Salmonella choleraesuis (strain SC-B67): ileS, Isoleucine--tRNA ligase (Q57TL5; by sequence model)
- Salmonella enteritidis PT4 (strain P125109): ileS, Isoleucine--tRNA ligase (B5R1N6; by sequence model)
- Salmonella gallinarum (strain 287/91 / NCTC 13346): ileS, Isoleucine--tRNA ligase (B5RF43; by sequence model)
- Salmonella paratyphi A (strain AKU_12601): ileS, Isoleucine--tRNA ligase (B5BLL0; by sequence model)
- Salmonella paratyphi A (strain ATCC 9150 / SARB42): ileS, Isoleucine--tRNA ligase (Q5PDL9; by sequence model)
- Salmonella typhi: ileS, Isoleucine--tRNA ligase (Q8Z9N2; by sequence model)
- Salmonella typhimurium (strain LT2 / SGSC1412 / ATCC 700720): ileS, Isoleucine--tRNA ligase (Q8ZRZ0; by sequence model)
- Schizosaccharomyces pombe (strain 972 / ATCC 24843) (Fission yeast): irs1, Isoleucine--tRNA ligase, cytoplasmic (O13651); ism1, Isoleucine--tRNA ligase, mitochondrial (Q9USL3)
- Serratia proteamaculans (strain 568): ileS, Isoleucine--tRNA ligase (A8G9L4; by sequence model)
- Shewanella amazonensis (strain ATCC BAA-1098 / SB2B): ileS, Isoleucine--tRNA ligase (A1S425; by sequence model)
- Shewanella baltica (strain OS155 / ATCC BAA-1091): ileS, Isoleucine--tRNA ligase (A3D1G5; by sequence model)
- Shewanella baltica (strain OS185): ileS, Isoleucine--tRNA ligase (A6WKD4; by sequence model)
- Shewanella baltica (strain OS195): ileS, Isoleucine--tRNA ligase (A9L4U7; by sequence model)
- Shewanella baltica (strain OS223): ileS, Isoleucine--tRNA ligase (B8EFC7; by sequence model)
- Shewanella halifaxensis (strain HAW-EB4): ileS, Isoleucine--tRNA ligase (B0TJA9; by sequence model)
- Shewanella loihica (strain ATCC BAA-1088 / PV-4): ileS, Isoleucine--tRNA ligase (A3QBX2; by sequence model)
- Shewanella oneidensis (strain ATCC 700550 / JCM 31522 / CIP 106686 / LMG 19005 / NCIMB 14063 / MR-1): ileS, Isoleucine--tRNA ligase (Q8EBI4; by sequence model)
- Shewanella pealeana (strain ATCC 700345 / ANG-SQ1): ileS, Isoleucine--tRNA ligase (A8H1H3; by sequence model)
- Shewanella piezotolerans (strain WP3 / JCM 13877): ileS, Isoleucine--tRNA ligase (B8CSC1; by sequence model)
- Shewanella putrefaciens (strain CN-32 / ATCC BAA-453): ileS, Isoleucine--tRNA ligase (A4Y4A4; by sequence model)
- Shewanella sediminis (strain HAW-EB3): ileS, Isoleucine--tRNA ligase (A8FSI2; by sequence model)
- Shewanella sp. (strain ANA-3): ileS, Isoleucine--tRNA ligase (A0KZZ1; by sequence model)
- Shewanella sp. (strain MR-4): ileS, Isoleucine--tRNA ligase (Q0HFY9; by sequence model)
- Shewanella sp. (strain MR-7): ileS, Isoleucine--tRNA ligase (Q0HS82; by sequence model)
- Shewanella sp. (strain W3-18-1): ileS, Isoleucine--tRNA ligase (A1RMM6; by sequence model)
- Shewanella woodyi (strain ATCC 51908 / MS32): ileS, Isoleucine--tRNA ligase (B1KIT5; by sequence model)
- Shigella boydii serotype 18 (strain CDC 3083-94 / BS512): ileS, Isoleucine--tRNA ligase (B2U245; by sequence model)
- Shigella boydii serotype 4 (strain Sb227): ileS, Isoleucine--tRNA ligase (Q326J7; by sequence model)
- Shigella dysenteriae serotype 1 (strain Sd197): ileS, Isoleucine--tRNA ligase (Q32K71; by sequence model)
- Shigella flexneri: ileS, Isoleucine--tRNA ligase (Q83MH2; by sequence model)
- Shigella sonnei (strain Ss046): ileS, Isoleucine--tRNA ligase (Q3Z5Y4; by sequence model)
- Shouchella clausii (strain KSM-K16) (Alkalihalobacillus clausii): ileS, Isoleucine--tRNA ligase (Q5WFI3; by sequence model)
- Sodalis glossinidius (strain morsitans): ileS, Isoleucine--tRNA ligase (Q2NVY6; by sequence model)
- Staphylococcus aureus: ileS, Isoleucine--tRNA ligase (P41368); ileS, Isoleucine--tRNA ligase (P41972)
- Staphylococcus aureus (strain COL): ileS, Isoleucine--tRNA ligase (Q5HGN8)
- Staphylococcus aureus (strain JH1): ileS, Isoleucine--tRNA ligase (A6U113; by sequence model)
- Staphylococcus aureus (strain JH9): ileS, Isoleucine--tRNA ligase (A5IS79; by sequence model)
- Staphylococcus aureus (strain MRSA252): ileS, Isoleucine--tRNA ligase (Q6GHP2)
- Staphylococcus aureus (strain MSSA476): ileS, Isoleucine--tRNA ligase (Q6GA19)
- Staphylococcus aureus (strain MW2): ileS, Isoleucine--tRNA ligase (Q8NX29; by sequence model)
- Staphylococcus aureus (strain Mu3 / ATCC 700698): ileS, Isoleucine--tRNA ligase (A7X1D8; by sequence model)
- Staphylococcus aureus (strain Mu50 / ATCC 700699): ileS, Isoleucine--tRNA ligase (P67508; by sequence model)
- Staphylococcus aureus (strain N315): ileS, Isoleucine--tRNA ligase (P67509; by sequence model)
- Staphylococcus aureus (strain NCTC 8325 / PS 47): ileS, Isoleucine--tRNA ligase (Q2FZ82; by sequence model)
- Staphylococcus aureus (strain Newman): ileS, Isoleucine--tRNA ligase (A6QG93; by sequence model)
- Staphylococcus aureus (strain USA300 / TCH1516): ileS, Isoleucine--tRNA ligase (A8Z3N1; by sequence model)
- Staphylococcus aureus (strain USA300): ileS, Isoleucine--tRNA ligase (Q2FHP4; by sequence model)
- Staphylococcus aureus (strain bovine RF122 / ET3-1): ileS, Isoleucine--tRNA ligase (Q2YXH4; by sequence model)
- Staphylococcus carnosus (strain TM300): ileS, Isoleucine--tRNA ligase (B9DPP7; by sequence model)
- Staphylococcus epidermidis: ileS, Isoleucine--tRNA ligase (Q846V6; by sequence model)
- Staphylococcus epidermidis (strain ATCC 12228 / FDA PCI 1200): ileS, Isoleucine--tRNA ligase (Q8CSX1; by sequence model)
- Staphylococcus epidermidis (strain ATCC 35984 / DSM 28319 / BCRC 17069 / CCUG 31568 / BM 3577 / RP62A): ileS, Isoleucine--tRNA ligase (Q5HPZ9)
- Staphylococcus haemolyticus (strain JCSC1435): ileS, Isoleucine--tRNA ligase (Q4L5P4; by sequence model)
- Staphylococcus saprophyticus subsp. saprophyticus (strain ATCC 15305 / DSM 20229 / NCIMB 8711 / NCTC 7292 / S-41): ileS, Isoleucine--tRNA ligase (Q49WX5; by sequence model)
- Stenotrophomonas maltophilia (strain K279a): ileS, Isoleucine--tRNA ligase (B2FTJ0; by sequence model)
- Stenotrophomonas maltophilia (strain R551-3): ileS, Isoleucine--tRNA ligase (B4SP18; by sequence model)
- Streptococcus agalactiae serotype III (strain NEM316): ileS, Isoleucine--tRNA ligase (Q8E6N1; by sequence model)
- Streptococcus agalactiae serotype Ia (strain ATCC 27591 / A909 / CDC SS700): ileS, Isoleucine--tRNA ligase (Q3K2N4; by sequence model)
- Streptococcus agalactiae serotype V (strain ATCC BAA-611 / 2603 V/R): ileS, Isoleucine--tRNA ligase (Q8E177; by sequence model)
- Streptococcus gordonii (strain Challis / ATCC 35105 / BCRC 15272 / CH1 / DL1 / V288): ileS, Isoleucine--tRNA ligase (A8AW24; by sequence model)
- Streptococcus mutans serotype c (strain ATCC 700610 / UA159): ileS, Isoleucine--tRNA ligase (Q8DVD3; by sequence model)
- Streptococcus pneumoniae (strain 70585): ileS, Isoleucine--tRNA ligase (C1C8P8; by sequence model)
- Streptococcus pneumoniae (strain ATCC 700669 / Spain 23F-1): ileS, Isoleucine--tRNA ligase (B8ZM55; by sequence model)
- Streptococcus pneumoniae (strain ATCC BAA-255 / R6): ileS, Isoleucine--tRNA ligase (Q8DNW4; by sequence model)
- Streptococcus pneumoniae (strain CGSP14): ileS, Isoleucine--tRNA ligase (B2IRR4; by sequence model)
- Streptococcus pneumoniae (strain Hungary19A-6): ileS, Isoleucine--tRNA ligase (B1I721; by sequence model)
- Streptococcus pneumoniae (strain JJA): ileS, Isoleucine--tRNA ligase (C1CFN0; by sequence model)
- Streptococcus pneumoniae (strain P1031): ileS, Isoleucine--tRNA ligase (C1CLZ8; by sequence model)
- Streptococcus pneumoniae (strain Taiwan19F-14): ileS, Isoleucine--tRNA ligase (C1CSS4; by sequence model)
- Streptococcus pneumoniae serotype 19F (strain G54): ileS, Isoleucine--tRNA ligase (B5E709; by sequence model)
- Streptococcus pneumoniae serotype 2 (strain D39 / NCTC 7466): ileS, Isoleucine--tRNA ligase (Q04JB0; by sequence model)
- Streptococcus pneumoniae serotype 4 (strain ATCC BAA-334 / TIGR4): ileS, Isoleucine--tRNA ligase (P0CB61; by sequence model)
- Streptococcus pyogenes serotype M1: ileS, Isoleucine--tRNA ligase (Q99YW3; by sequence model)
- Streptococcus pyogenes serotype M18 (strain MGAS8232): ileS, Isoleucine--tRNA ligase (Q8P068; by sequence model)
- Streptococcus pyogenes serotype M28 (strain MGAS6180): ileS, Isoleucine--tRNA ligase (Q48SL8; by sequence model)
- Streptococcus pyogenes serotype M3 (strain ATCC BAA-595 / MGAS315): ileS, Isoleucine--tRNA ligase (P0DG42; by sequence model)
- Streptococcus pyogenes serotype M3 (strain SSI-1): ileS, Isoleucine--tRNA ligase (P0DG43; by sequence model)
- Streptococcus pyogenes serotype M6 (strain ATCC BAA-946 / MGAS10394): ileS, Isoleucine--tRNA ligase (Q5XB14; by sequence model)
- Streptococcus sanguinis (strain SK36): ileS, Isoleucine--tRNA ligase (A3CLP4; by sequence model)
- Streptococcus thermophilus (strain ATCC BAA-250 / LMG 18311): ileS, Isoleucine--tRNA ligase (Q5M4X2; by sequence model)
- Streptococcus thermophilus (strain ATCC BAA-491 / LMD-9): ileS, Isoleucine--tRNA ligase (Q03L88; by sequence model)
- Streptococcus thermophilus (strain CNRZ 1066): ileS, Isoleucine--tRNA ligase (Q5M0C5; by sequence model)
- Streptomyces avermitilis (strain ATCC 31267 / DSM 46492 / JCM 5070 / NBRC 14893 / NCIMB 12804 / NRRL 8165 / MA-4680): ileS, Isoleucine--tRNA ligase (Q82AC9; by sequence model)
- Streptomyces coelicolor (strain ATCC BAA-471 / A3(2) / M145): ileS, Isoleucine--tRNA ligase (Q9S2X5; by sequence model)
- Stutzerimonas stutzeri (strain A1501) (Pseudomonas stutzeri): ileS, Isoleucine--tRNA ligase (A4VI60; by sequence model)
- Sulfolobus acidocaldarius (strain ATCC 33909 / DSM 639 / JCM 8929 / NBRC 15157 / NCIMB 11770): ileS, Isoleucine--tRNA ligase (P46215; by sequence model)
- Sulfurihydrogenibium sp. (strain YO3AOP1): ileS, Isoleucine--tRNA ligase (B2V9T1; by sequence model)
- Sulfurimonas denitrificans (strain ATCC 33889 / DSM 1251) (Thiomicrospira denitrificans (strain ATCC 33889 / DSM 1251)): ileS, Isoleucine--tRNA ligase (Q30SH2; by sequence model)
- Sulfurisphaera tokodaii (strain DSM 16993 / JCM 10545 / NBRC 100140 / 7) (Sulfolobus tokodaii): ileS, Isoleucine--tRNA ligase (Q975H9; by sequence model)
- Sulfurovum sp. (strain NBC37-1): ileS, Isoleucine--tRNA ligase (A6QB84; by sequence model)
- Symbiobacterium thermophilum (strain DSM 24528 / JCM 14929 / IAM 14863 / T): ileS, Isoleucine--tRNA ligase (Q67Q27; by sequence model)
- Synechococcus sp. (strain ATCC 27144 / PCC 6301 / SAUG 1402/1) (Anacystis nidulans): ileS, Isoleucine--tRNA ligase (Q5N1G1; by sequence model)
- Synechococcus sp. (strain CC9311): ileS, Isoleucine--tRNA ligase (Q0IDA5; by sequence model)
- Synechocystis sp. (strain ATCC 27184 / PCC 6803 / Kazusa): ileS, Isoleucine--tRNA ligase (P73505; by sequence model)
- Syntrophomonas wolfei subsp. wolfei (strain DSM 2245B / Goettingen): ileS, Isoleucine--tRNA ligase (Q0AYC7; by sequence model)
- Syntrophotalea carbinolica (strain DSM 2380 / NBRC 103641 / GraBd1) (Pelobacter carbinolicus): ileS, Isoleucine--tRNA ligase (Q3A1R3; by sequence model)
- Teredinibacter turnerae (strain ATCC 39867 / T7901): ileS, Isoleucine--tRNA ligase (C5BQX2; by sequence model)
- Tetrahymena thermophila: ILSA, Isoleucine--tRNA ligase (P36422)
- Thermoanaerobacter pseudethanolicus (strain ATCC 33223 / 39E) (Clostridium thermohydrosulfuricum): ileS, Isoleucine--tRNA ligase (B0K8R7; by sequence model)
- Thermoanaerobacter sp. (strain X514): ileS, Isoleucine--tRNA ligase (B0K2W1; by sequence model)
- Thermobifida fusca (strain YX): ileS, Isoleucine--tRNA ligase (Q47QV9; by sequence model)
- Thermococcus kodakarensis (strain ATCC BAA-918 / JCM 12380 / KOD1) (Pyrococcus kodakaraensis (strain KOD1)): ileS, Isoleucine--tRNA ligase (Q5JJ31; by sequence model)
- Thermoplasma acidophilum (strain ATCC 25905 / DSM 1728 / JCM 9062 / NBRC 15155 / AMRC-C165): ileS, Isoleucine--tRNA ligase (Q9HJT4; by sequence model)
- Thermoplasma volcanium (strain ATCC 51530 / DSM 4299 / JCM 9571 / NBRC 15438 / GSS1): ileS, Isoleucine--tRNA ligase (Q97AG7; by sequence model)
- Thermosipho africanus (strain TCF52B): ileS, Isoleucine--tRNA ligase (B7IGT1; by sequence model)
- Thermosipho melanesiensis (strain DSM 12029 / CIP 104789 / BI429): ileS, Isoleucine--tRNA ligase (A6LK77; by sequence model)
- Thermosynechococcus vestitus (strain NIES-2133 / IAM M-273 / BP-1): ileS, Isoleucine--tRNA ligase (Q8DGI7; by sequence model)
- Thermotoga maritima (strain ATCC 43589 / DSM 3109 / JCM 10099 / NBRC 100826 / MSB8): ileS, Isoleucine--tRNA ligase (P46213; by sequence model)
- Thermotoga neapolitana (strain ATCC 49049 / DSM 4359 / NBRC 107923 / NS-E): ileS, Isoleucine--tRNA ligase (B9K8X3; by sequence model)
- Thermotoga petrophila (strain ATCC BAA-488 / DSM 13995 / JCM 10881 / RKU-1): ileS, Isoleucine--tRNA ligase (A5IML2; by sequence model)
- Thermus thermophilus (strain ATCC 27634 / DSM 579 / HB8): ileS, Isoleucine--tRNA ligase (P56690)
- Thermus thermophilus (strain ATCC BAA-163 / DSM 7039 / HB27): ileS, Isoleucine--tRNA ligase (Q72JR6; by sequence model)
- Thioalkalivibrio sulfidiphilus (strain HL-EbGR7): ileS, Isoleucine--tRNA ligase (B8GQR1; by sequence model)
- Thiobacillus denitrificans (strain ATCC 25259 / T1): ileS, Isoleucine--tRNA ligase (Q3SHS3; by sequence model)
- Treponema denticola (strain ATCC 35405 / DSM 14222 / CIP 103919 / JCM 8153 / KCTC 15104): ileS, Isoleucine--tRNA ligase (Q73JB2; by sequence model)
- Treponema pallidum (strain DSM 117211 / Nichols): ileS, Isoleucine--tRNA ligase (O83466; by sequence model)
- Treponema pallidum subsp. pallidum (strain SS14): ileS, Isoleucine--tRNA ligase (B2S348; by sequence model)
- Tropheryma whipplei (strain TW08/27) (Whipple's bacillus): ileS, Isoleucine--tRNA ligase (Q83I16; by sequence model)
- Tropheryma whipplei (strain Twist) (Whipple's bacillus): ileS, Isoleucine--tRNA ligase (Q83G52; by sequence model)
- Ureaplasma parvum serovar 3 (strain ATCC 700970): ileS, Isoleucine--tRNA ligase (Q9PQ79; by sequence model)
- Vairimorpha ceranae (strain BRL01) (Microsporidian parasite) (Nosema ceranae): NCER_100885, Probable isoleucine--tRNA ligase, cytoplasmic (C4V8Q1)
- Vesicomyosocius okutanii subsp. Calyptogena okutanii (strain HA): ileS, Isoleucine--tRNA ligase (A5CX61; by sequence model)
- Vibrio atlanticus (strain LGP32) (Vibrio splendidus (strain Mel32)): ileS, Isoleucine--tRNA ligase (B7VJ87; by sequence model)
- Vibrio campbellii (strain ATCC BAA-1116): ileS, Isoleucine--tRNA ligase (A7MTD6; by sequence model)
- Vibrio cholerae serotype O1 (strain ATCC 39315 / El Tor Inaba N16961): ileS, Isoleucine--tRNA ligase (Q9KU47; by sequence model)
- Vibrio cholerae serotype O1 (strain ATCC 39541 / Classical Ogawa 395 / O395): ileS, Isoleucine--tRNA ligase (A5F8Z3; by sequence model)
- Vibrio cholerae serotype O1 (strain M66-2): ileS, Isoleucine--tRNA ligase (C3LST7; by sequence model)
- Vibrio parahaemolyticus serotype O3:K6 (strain RIMD 2210633): ileS, Isoleucine--tRNA ligase (Q87S90; by sequence model)
- Vibrio vulnificus (strain CMCP6): ileS, Isoleucine--tRNA ligase (Q8DES7; by sequence model)
- Vibrio vulnificus (strain YJ016): ileS, Isoleucine--tRNA ligase (Q7MNM8; by sequence model)
- Wigglesworthia glossinidia brevipalpis: ileS, Isoleucine--tRNA ligase (Q8D2R0; by sequence model)
- Wolbachia pipientis wMel: ileS, Isoleucine--tRNA ligase (Q73HW7; by sequence model)
- Wolbachia sp. subsp. Brugia malayi (strain TRS): ileS, Isoleucine--tRNA ligase (Q5GSS3; by sequence model)
- Wolinella succinogenes (strain ATCC 29543 / DSM 1740 / CCUG 13145 / JCM 31913 / LMG 7466 / NCTC 11488 / FDC 602W) (Vibrio succinogenes): ileS, Isoleucine--tRNA ligase (Q7MAL0; by sequence model)
- Xanthomonas campestris pv. campestris (strain 8004): ileS, Isoleucine--tRNA ligase (Q4US40; by sequence model)
- Xanthomonas campestris pv. campestris (strain ATCC 33913 / DSM 3586 / NCPPB 528 / LMG 568 / P 25): ileS, Isoleucine--tRNA ligase (Q8PBG6; by sequence model)
- Xanthomonas campestris pv. campestris (strain B100): ileS, Isoleucine--tRNA ligase (B0RY28; by sequence model)
- Xanthomonas citri pv. citri (strain 306): ileS, Isoleucine--tRNA ligase (Q8PN19; by sequence model)
- Xanthomonas euvesicatoria pv. vesicatoria (strain 85-10) (Xanthomonas campestris pv. vesicatoria): ileS, Isoleucine--tRNA ligase (Q3BW42; by sequence model)
- Xanthomonas oryzae pv. oryzae (strain KACC10331 / KXO85): ileS, Isoleucine--tRNA ligase (Q5H2E1; by sequence model)
- Xanthomonas oryzae pv. oryzae (strain MAFF 311018): ileS, Isoleucine--tRNA ligase (Q2P5B0; by sequence model)
- Xylella fastidiosa (strain 9a5c): ileS, Isoleucine--tRNA ligase (Q9PAS7; by sequence model)
- Xylella fastidiosa (strain M12): ileS, Isoleucine--tRNA ligase (B0U3Q9; by sequence model)
- Xylella fastidiosa (strain M23): ileS, Isoleucine--tRNA ligase (B2I6V2; by sequence model)
- Xylella fastidiosa (strain Temecula1 / ATCC 700964): ileS, Isoleucine--tRNA ligase (Q87BL5; by sequence model)
- Yersinia enterocolitica serotype O:8 / biotype 1B (strain NCTC 13174 / 8081): ileS, Isoleucine--tRNA ligase (A1JJE1; by sequence model)
- Yersinia pestis: ileS, Isoleucine--tRNA ligase (Q8ZIM0; by sequence model)
- Yersinia pestis (strain Pestoides F): ileS, Isoleucine--tRNA ligase (A4TQF3; by sequence model)
- Yersinia pestis bv. Antiqua (strain Angola): ileS, Isoleucine--tRNA ligase (A9R008; by sequence model)
- Yersinia pestis bv. Antiqua (strain Antiqua): ileS, Isoleucine--tRNA ligase (Q1C0J3; by sequence model)
- Yersinia pestis bv. Antiqua (strain Nepal516): ileS, Isoleucine--tRNA ligase (Q1CMV1; by sequence model)
- Yersinia pseudotuberculosis serotype I (strain IP32953): ileS, Isoleucine--tRNA ligase (Q66ES4; by sequence model)
- Yersinia pseudotuberculosis serotype IB (strain PB1/+): ileS, Isoleucine--tRNA ligase (B2K3M6; by sequence model)
- Yersinia pseudotuberculosis serotype O:1b (strain IP 31758): ileS, Isoleucine--tRNA ligase (A7FMD7; by sequence model)
- Yersinia pseudotuberculosis serotype O:3 (strain YPIII): ileS, Isoleucine--tRNA ligase (B1JKZ8; by sequence model)
- Zymomonas mobilis subsp. mobilis (strain ATCC 31821 / ZM4 / CP4): ileS, Isoleucine--tRNA ligase (Q5NQQ7; by sequence model)

Literature: PMID:13792726, PMID:9822629, PMID:8052601, PMID:12060739, PMID:10966471
